MNXR206774: reaction in the MetaNetX namespace

Reaction: 200 L-rhamnopyranose (MNXM1364300) + 120 alpha-D-galactose (MNXM1364486) + 30 L-arabinose (MNXM1369602) + 10 aldehydo-D-xylose (MNXM734573) + 620 aldehydo-D-galacturonate (MNXM736226) = Potato rhamnogalacturonan I, MW assumed ~200000, 62 galur, 20 rmn, 12 gal, 3 arab-L, 1 xyl-D (www.megazyme.com, PMID: 16661590) (MNXM1560989) + 979 H2O (WATER)
Not balanced or not checked.

The same reaction in each source database:
- VMH RHAMNOGALURASEe_Ipp: 979 Water + Potato rhamnogalacturonan I, MW assumed ~200000, 62 galur, 20 rmn, 12 gal, 3 arab-L, 1 xyl-D (www.megazyme.com, PMID: 16661590) => 30 L-arabinose + 120 D-Galactose + 620 D-Galacturonate + 200 L-Rhamnose + 10 aldehydo-D-xylose
